MNXR97950: Ergosterol reversible transport

Reaction: ergosterol (MNXM741449) [side 1] = ergosterol (MNXM741449) [side 2]
Mass and charge balanced. Transport between compartments.
Compounds:
- ergosterol (MNXM741449; chebi:16933), C28H44O, charge 0, SMILES CC(C)[C@@H](C)/C=C/[C@@H](C)[C@H]1CC[C@H]2C3=CC=C4C[C@@H](O)CC[C@]4(C)[C@H]3CC[C@]12C

The same reaction in each source database:
- BiGG ERGSTt (Ergosterol reversible transport): Ergosterol C28H44O [cytosol] = Ergosterol C28H44O [extracellular]
- BiGG ERGSTter (Ergosterol endoplasmic reticular transport): Ergosterol C28H44O [cytosol] = Ergosterol C28H44O [endoplasmic reticulum]
- BiGG EX_ergst_e (Ergosterol exchange): Ergosterol C28H44O [model boundary] = Ergosterol C28H44O [extracellular]
- ModelSEED rxn09646 (ergosterol endoplasmic reticular transport; ATP-dependent permease AUS1; ERGSTter; ergosterol reversible transport; ergosterol transport): Ergosterol [outside] = Ergosterol [inside]
- ModelSEED rxn09684 (ATP-dependent permease AUS1; AUS1_1; ergosterol reversible transport; ergosterol transport): Ergosterol [outside] = Ergosterol [inside]
